MNXR171745: reaction in the MetaNetX namespace

Reaction: a fatty acid + 1-(9Z-octadecenoyl)-sn-glycero-3-phosphocholine = a 1-(9Z-octadecenoyl)-2-acyl-sn-glycero-3-phosphocholine + H2O
Not balanced or not checked.
Compounds:
- a fatty acid (MNXM1371144; chebi:28868), CO2*, charge -1, SMILES [*]C(=O)[O-]
- 1-(9Z-octadecenoyl)-sn-glycero-3-phosphocholine (MNXM728252; chebi:28610), C26H52NO7P, charge 0, SMILES CCCCCCCC/C=C\CCCCCCCC(=O)OC[C@@H](O)COP(=O)([O-])OCC[N+](C)(C)C
- a 1-(9Z-octadecenoyl)-2-acyl-sn-glycero-3-phosphocholine (MNXM65476; chebi:78421), C27H51NO8P*, charge 0, SMILES [*]C(=O)O[C@H](COC(=O)CCCCCCC/C=C\CCCCCCCC)COP(=O)([O-])OCC[N+](C)(C)C
- H2O (WATER; mnx:WATER), H2O, charge 0, SMILES [H]O[H]

The same reaction in each source database:
- Rhea 62036: a 1-(9Z-octadecenoyl)-2-acyl-sn-glycero-3-phosphocholine + H2O = 1-(9Z-octadecenoyl)-sn-glycero-3-phosphocholine + a fatty acid + H(+)
